STT3B: pathway-derived functional interactions
Reactome functional interaction network. Organism: Homo sapiens.

- STT3B is functionally linked, without direction, to [same complex] DAD1, DDOST, MAGT1, OST4, RPN1, RPN2, TMEM258, TUSC3.